Pathway figure: Role of Glial Immunity in Lifespan Determination: A Drosophila Perspective.
Paper: Role of Glial Immunity in Lifespan Determination: A Drosophila Perspective. Ilias Kounatidis, et al. Front Immunol. 2018;9:1362. PMC6004738, F1
Text mining of the figure suggests these Drosophila melanogaster genes: PGRP-LC, pirk, imd, Fadd, tor, mTor, Dredd, Tak1, IKKbeta, Tg, dnr1

Caption: Age-dependent changes in innate immune pathways in Drosophila glial cells: immune deficiency (IMD) pathway (on the left) shows age-dependent activation resulting in increased levels of antimicrobial peptides (AMPs) in middle and old-aged adults in absence of microbial challenge. Mutations in genes encoding specific IMD negative regulators namely Dnr1, trabid, Transglutaminase (Tg,) and pirk release the pathway allowing activation of Relish and subsequent transcription of downstream genes including those encoding AMPs. Aging also affects expression of the phagocytic receptor Draper (on the right) leading to inefficient phagocytic capacity of glial cells. Draper expression levels in the healthy brain are regulated via phosphoinositide-3-kinase signaling activity that mediates TOR-dependent translation of draper mRNA in glial cells. Age related decline in the activity of this signaling cascade leads to reduction in protein levels of Draper in glia.
